igf1ra (ZFIN:ZDB-GENE-020503-1)
Organism: Danio rerio
Type: Gene Ontology causal activity model

Annotated activities:
- igf1ra has cysteine-type endopeptidase inhibitor activity involved in apoptotic process [genetic interaction: PMID 17332774]
- igf1ra has insulin-like growth factor binding [physical interaction: PMID 11956169]
- igf1ra acts causally upstream of or within fin regeneration [mutant phenotype: PMID 20179093]
- igf1ra acts causally upstream of or within insulin-like growth factor receptor signaling pathway [direct assay: PMID 11956169]
- igf1ra acts causally upstream of or within embryonic camera-type eye development [genetic interaction: PMID 17332774]
- igf1ra acts causally upstream of or within spinal cord motor neuron differentiation [mutant phenotype: PMID 16705083]
- igf1ra acts causally upstream of or within heart morphogenesis [genetic interaction: PMID 17332774]
- igf1ra acts causally upstream of or within semicircular canal morphogenesis [mutant phenotype: PMID 16705083]
- igf1ra acts causally upstream of or within heart development [mutant phenotype: PMID 16705083]
- igf1ra acts causally upstream of or within camera-type eye development [mutant phenotype: PMID 16705083]
- igf1ra acts causally upstream of or within chordate embryonic development [mutant phenotype: PMID 16705083]
- igf1ra acts causally upstream of or within anterior/posterior pattern specification [mutant phenotype: PMID 15602699]
- igf1ra has protein tyrosine kinase activity [sequence similarity: PMID 11956169]
Other statements:
- igf1ra (located in membrane) [sequence similarity: PMID 11956169]